L-leucine biosynthesis in Bacillus anthracis

Class: Amino-acid biosynthesis

Sub-pathway: L-leucine from 3-methyl-2-oxobutanoate
Step 1 of 4: 2-isopropylmalate synthase, gene leuA (BA_1420), UniProt Q81T68, EC 2.3.3.13
  3-methyl-2-oxobutanoate + acetyl-CoA + H2O = (2S)-2-isopropylmalate + CoA + H(+) [RHEA:21524]
  Cofactors: Mn(2+)
  Location: Cytoplasm
  Function: Catalyzes the condensation of the acetyl group of acetyl-CoA with 3-methyl-2-oxobutanoate (2-ketoisovalerate) to form 3-carboxy-3-hydroxy-4-methylpentanoate (2-isopropylmalate).
  Evidence for the pathway: by sequence model
Step 2 of 4: 3-isopropylmalate dehydratase large subunit, gene leuC (BA_1422), UniProt Q81T66, EC 4.2.1.33
  (2R,3S)-3-isopropylmalate = (2S)-2-isopropylmalate [RHEA:32287]
  Cofactors: [4Fe-4S] cluster
  Evidence for the pathway: by sequence model
Step 2 of 4: 3-isopropylmalate dehydratase small subunit, gene leuD (BA_1423), UniProt Q81T65, EC 4.2.1.33
  (2R,3S)-3-isopropylmalate = (2S)-2-isopropylmalate [RHEA:32287]
  Evidence for the pathway: by sequence model
Step 3 of 4: 3-isopropylmalate dehydrogenase, gene leuB (BA_1421), UniProt Q81T67, EC 1.1.1.85
  (2R,3S)-3-isopropylmalate + NAD(+) = 4-methyl-2-oxopentanoate + CO2 + NADH [RHEA:32271]
  Cofactors: Mg(2+), Mn(2+)
  Location: Cytoplasm
  Function: Catalyzes the oxidation of 3-carboxy-2-hydroxy-4-methylpentanoate (3-isopropylmalate) to 3-carboxy-4-methyl-2-oxopentanoate. The product decarboxylates to 4-methyl-2 oxopentanoate.
  Evidence for the pathway: by sequence model
